fluoroacetyl-CoA thioesterase
EC 3.1.2.29
Class: Hydrolases > Acting on ester bonds > Thioester hydrolases
Systematic name: fluoroacetyl-CoA hydrolase

Reaction
fluoroacetyl-CoA + H2O = fluoroacetate + CoA

Reactions in KEGG
Fluoroacetyl-CoA + H2O <=> Fluoroacetate + CoA (R09643)

Substrates
fluoroacetyl-CoA; H2O

Products
fluoroacetate; CoA

Comment
Fluoroacetate is extremely toxic. It reacts with CoA to form fluoroacetyl-CoA, which substitutes for acetyl CoA and reacts with EC 2.3.3.1 (citrate synthase) to produce fluorocitrate, a metabolite of which binds very tightly to EC 4.2.1.3 (aconitase) and halts the TCA cycle. This enzyme hydrolyses fluoroacetyl-CoA before it can react with citrate synthase, and thus confers fluoroacetate resistance on the organisms that produce it. It has been described in the poisonous plant Dichapetalum cymosum and the bacterium Streptomyces cattleya, both of which are fluoroacetate producers.

Orthologs
fluoroacetyl-CoA thioesterase (flK, K18700)

History
EC 3.1.2.29 created 2011

References
Meyer JJM et al. Fluoroacetyl-coenzyme-A hydrolase-like activity in Dichapetalum cymosum. J Plant Physiol 139:369-372 (1992)
Huang F et al. The gene cluster for fluorometabolite biosynthesis in Streptomyces cattleya: a thioesterase confers resistance to fluoroacetyl-coenzyme A. Chem Biol 13:475-84 (2006) PMID:16720268
Dias MV et al. Structural basis for the activity and substrate specificity of fluoroacetyl-CoA thioesterase FlK. J Biol Chem 285:22495-504 (2010) PMID:20430898
